Myristoylcardiolipin (B. subtilis) (cpd15792) in ModelSEED biochemistry

formula C65H124O17P2, charge -2, mass 1238.0

Formed in:
- 2 Phosphatidylglycerol ditetradecanoyl <=> Glycerol + Myristoylcardiolipin (B. subtilis) (rxn10335)
Consumed in:
- 0.01816 phosphatidylethanolamine ditetradecanoyl + 0.07327 phosphatidylethanolamine dihexadecanoyl + 0.02483 phosphatidylethanolamine dioctadecanoyl + 0.005699 Phosphatidylglycerol ditetradecanoyl + 0.02308 Phosphatidylglycerol dihexadecanoyl + 0.007846 Phosphatidylglycerol dioctadecanoyl + 0.05369 Diisoheptadecanoylphosphatidylethanolamine + 0.1262 Dianteisoheptadecanoylphosphatidylethanolamine + 0.008684 Diisotetradecanoylphosphatidylethanolamine + 0.1459 Diisopentadecanoylphosphatidylethanolamine + 0.2473 Dianteisopentadecanoylphosphatidylethanolamine + 0.0341 Diisohexadecanoylphosphatidylethanolamine + 0.008709 Triglucosyl-1,2 dipalmitoylglycerol + 0.002095 Triglucosyl-1,2 dimyristoylglycerol + 0.003029 Triglucosyl-1,2 distearoylglycerol + 0.006468 Triglucosyl-1,2 diisoheptadecanoylglycerol + 0.0152 Triglucosyl-1,2 dianteisoheptadecanoylglycerol + 0.001002 Triglucosyl-1,2 diisotetradecanoylglycerol + 0.0171 Triglucosyl-1,2 diisopentadecanoylglycerol + 0.02897 Triglucosyl-1,2 dianteisopentadecanoylglycerol + 0.004053 Triglucosyl-1,2 diisohexadecanoylglycerol + 0.01694 Diisoheptadecanoylphosphatidylglycerol + 0.03982 Dianteisoheptadecanoylphosphatidylglycerol + 0.002726 Diisotetradecanoylphosphatidylglycerol + 0.04589 Diisopentadecanoylphosphatidylglycerol + 0.07776 Dianteisopentadecanoylphosphatidylglycerol + 0.01074 Diisohexadecanoylphosphatidylglycerol + 0.01447 Diglucosyl-1,2 dipalmitoylglycerol + 0.003517 Diglucosyl-1,2 dimyristoylglycerol + 0.004989 Diglucosyl-1,2 distearoylglycerol + 0.0107 Diglucosyl-1,2 diisoheptadecanoylglycerol + 0.02515 Diglucosyl-1,2 dianteisoheptadecanoylglycerol + 0.001682 Diglucosyl-1,2 diisotetradecanoylglycerol + 0.02855 Diglucosyl-1,2 diisopentadecanoylglycerol + 0.04838 Diglucosyl-1,2 dianteisopentadecanoylglycerol + 0.006735 Diglucosyl-1,2 diisohexadecanoylglycerol + 0.01119 Monoglucosyl-1,2 dipalmitoylglycerol + 0.00276 Monoglucosyl-1,2 dimyristoylglycerol + 0.003807 Monoglucosyl-1,2 distearoylglycerol + 0.008216 Monoglucosyl-1,2 diisoheptadecanoylglycerol + 0.01931 Monoglucosyl-1,2 dianteisoheptadecanoylglycerol + 0.00132 Monoglucosyl-1,2 diisotetradecanoylglycerol + 0.02224 Monoglucosyl-1,2 diisopentadecanoylglycerol + 0.03768 Monoglucosyl-1,2 dianteisopentadecanoylglycerol + 0.005208 Monoglucosyl-1,2 diisohexadecanoylglycerol + 0.002845 Palmitoyllysylphophatidylglycerol + 0.0006934 Myristoyllysylphophatidylglycerol + 0.0009777 Stearoyllysylphophatidylglycerol + 0.0021 Isoheptadecanoyllysylphophatidylglycerol + 0.004935 Anteisoheptadecanoyllysylphophatidylglycerol + 0.0003316 Isotetradecanoyllysylphophatidylglycerol + 0.005621 Isopentadecanoyllysylphophatidylglycerol + 0.009523 Anteisopentadecanoyllysylphophatidylglycerol + 0.001324 Isohexadecanoyllysylphophatidylglycerol + 0.0005977 Palmitoylcardiolipin (B. subtilis) + 0.0001484 Myristoylcardiolipin (B. subtilis) + 0.0002022 Stearoylcardiolipin (B. subtilis) + 0.0004375 Isoheptadecanoylcardiolipin (B. subtilis) + 0.001028 Anteisoheptadecanoylcardiolipin (B. subtilis) + 0.001192 Isopentadecanoylcardiolipin (B. subtilis) + 0.002019 Anteisopentadecanoylcardiolipin (B. subtilis) + 0.0002781 Isohexadecanoylcardiolipin (B. subtilis) <=> Lipid composition of B. subtilis (rxn10201)
- 6.06e-05 phosphatidylethanolamine ditetradecanoyl + 5.57e-05 phosphatidylethanolamine dihexadecanoyl + 5.15e-05 phosphatidylethanolamine dioctadecanoyl + 5.78e-05 Phosphatidylglycerol ditetradecanoyl + 5.33e-05 Phosphatidylglycerol dihexadecanoyl + 4.95e-05 Phosphatidylglycerol dioctadecanoyl + 5.35e-05 Diisoheptadecanoylphosphatidylethanolamine + 5.35e-05 Dianteisoheptadecanoylphosphatidylethanolamine + 6.06e-05 Diisotetradecanoylphosphatidylethanolamine + 5.8e-05 Diisopentadecanoylphosphatidylethanolamine + 5.8e-05 Dianteisopentadecanoylphosphatidylethanolamine + 5.57e-05 Diisohexadecanoylphosphatidylethanolamine + 5.14e-05 Diisoheptadecanoylphosphatidylglycerol + 5.14e-05 Dianteisoheptadecanoylphosphatidylglycerol + 5.78e-05 Diisotetradecanoylphosphatidylglycerol + 5.55e-05 Diisopentadecanoylphosphatidylglycerol + 5.55e-05 Dianteisopentadecanoylphosphatidylglycerol + 5.33e-05 Diisohexadecanoylphosphatidylglycerol + 2.85e-05 Palmitoylcardiolipin (B. subtilis) + 3.11e-05 Myristoylcardiolipin (B. subtilis) + 2.63e-05 Stearoylcardiolipin (B. subtilis) + 2.74e-05 Isoheptadecanoylcardiolipin (B. subtilis) + 2.74e-05 Anteisoheptadecanoylcardiolipin (B. subtilis) + 2.97e-05 Isopentadecanoylcardiolipin (B. subtilis) + 2.97e-05 Anteisopentadecanoylcardiolipin (B. subtilis) + 2.85e-05 Isohexadecanoylcardiolipin (B. subtilis) <=> Generic lipid content (rxn11921)
- 0.0002469 Palmitoylcardiolipin (B. subtilis) + 0.0002693 Myristoylcardiolipin (B. subtilis) + 0.000228 Stearoylcardiolipin (B. subtilis) <=> Unbranched cardiolipin (rxn12462)
- 0.0115188 Phosphatidylglycerol ditetradecanoyl + 0.0466491 Phosphatidylglycerol dihexadecanoyl + 0.0158583 Phosphatidylglycerol dioctadecanoyl + 0.0176025 Triglucosyl-1,2 dipalmitoylglycerol + 0.00423439 Triglucosyl-1,2 dimyristoylglycerol + 0.00612218 Triglucosyl-1,2 distearoylglycerol + 0.0130731 Triglucosyl-1,2 diisoheptadecanoylglycerol + 0.0307221 Triglucosyl-1,2 dianteisoheptadecanoylglycerol + 0.00202523 Triglucosyl-1,2 diisotetradecanoylglycerol + 0.0345623 Triglucosyl-1,2 diisopentadecanoylglycerol + 0.0585539 Triglucosyl-1,2 dianteisopentadecanoylglycerol + 0.00819188 Triglucosyl-1,2 diisohexadecanoylglycerol + 0.0342389 Diisoheptadecanoylphosphatidylglycerol + 0.0804838 Dianteisoheptadecanoylphosphatidylglycerol + 0.00550976 Diisotetradecanoylphosphatidylglycerol + 0.0927524 Diisopentadecanoylphosphatidylglycerol + 0.157168 Dianteisopentadecanoylphosphatidylglycerol + 0.0217076 Diisohexadecanoylphosphatidylglycerol + 0.0292466 Diglucosyl-1,2 dipalmitoylglycerol + 0.00710852 Diglucosyl-1,2 dimyristoylglycerol + 0.0100837 Diglucosyl-1,2 distearoylglycerol + 0.0216267 Diglucosyl-1,2 diisoheptadecanoylglycerol + 0.0508329 Diglucosyl-1,2 dianteisoheptadecanoylglycerol + 0.00339964 Diglucosyl-1,2 diisotetradecanoylglycerol + 0.057705 Diglucosyl-1,2 diisopentadecanoylglycerol + 0.0977851 Diglucosyl-1,2 dianteisopentadecanoylglycerol + 0.0136127 Diglucosyl-1,2 diisohexadecanoylglycerol + 0.0226171 Monoglucosyl-1,2 dipalmitoylglycerol + 0.00557848 Monoglucosyl-1,2 dimyristoylglycerol + 0.00769467 Monoglucosyl-1,2 distearoylglycerol + 0.0166061 Monoglucosyl-1,2 diisoheptadecanoylglycerol + 0.0390292 Monoglucosyl-1,2 dianteisoheptadecanoylglycerol + 0.00266797 Monoglucosyl-1,2 diisotetradecanoylglycerol + 0.0449513 Monoglucosyl-1,2 diisopentadecanoylglycerol + 0.0761584 Monoglucosyl-1,2 dianteisopentadecanoylglycerol + 0.0105264 Monoglucosyl-1,2 diisohexadecanoylglycerol + 0.00575028 Palmitoyllysylphophatidylglycerol + 0.00140149 Myristoyllysylphophatidylglycerol + 0.00197612 Stearoyllysylphophatidylglycerol + 0.0042445 Isoheptadecanoyllysylphophatidylglycerol + 0.00997457 Anteisoheptadecanoyllysylphophatidylglycerol + 0.000670226 Isotetradecanoyllysylphophatidylglycerol + 0.0113611 Isopentadecanoyllysylphophatidylglycerol + 0.0192478 Anteisopentadecanoyllysylphophatidylglycerol + 0.00267606 Isohexadecanoyllysylphophatidylglycerol + 0.00120806 Palmitoylcardiolipin (B. subtilis) + 0.000299945 Myristoylcardiolipin (B. subtilis) + 0.000408685 Stearoylcardiolipin (B. subtilis) + 0.00088427 Isoheptadecanoylcardiolipin (B. subtilis) + 0.00207778 Anteisoheptadecanoylcardiolipin (B. subtilis) + 0.00240926 Isopentadecanoylcardiolipin (B. subtilis) + 0.00408078 Anteisopentadecanoylcardiolipin (B. subtilis) + 0.000562093 Isohexadecanoylcardiolipin (B. subtilis) <=> Lipid composition of B. subtilis (rxn13568)